Reaction: diphosphate (MNXM11) + H(+) (MNXM1) + AMP (MNXM728294) + 4-hydroxy-atorvastatin-lactone / para-hydroxy-atorvastatin lactone (MNXM744449) = para-hydroxyatorvastatin (MNXM159201) + ATP (MNXM3)
Mass and charge balanced.
Compounds:
- diphosphate (MNXM11; chebi:33019), HO7P2, charge -3, SMILES [H]OP(=O)([O-])OP(=O)([O-])[O-]
- H(+) (MNXM1; mnx:PROTON), H, charge 1, SMILES [H+]
- AMP (MNXM728294; chebi:456215), C10H12N5O7P, charge -2, SMILES NC1=NC=NC2=C1N=CN2[C@@H]1O[C@H](COP(=O)([O-])[O-])[C@@H](O)[C@H]1O
- 4-hydroxy-atorvastatin-lactone / para-hydroxy-atorvastatin lactone (MNXM744449; biggM:4hatvlac), C33H33FN2O5, charge 0, SMILES CC(C)C1=C(C(=O)NC2=CC=C(O)C=C2)C(C2=CC=CC=C2)=C(C2=CC=C(F)C=C2)N1CCC1CC(O)CC(=O)O1
- para-hydroxyatorvastatin (MNXM159201; chebi:168285), C33H35FN2O6, charge 0, SMILES CC(C)C1=C(C(=O)NC2=CC=C(O)C=C2)C(C2=CC=CC=C2)=C(C2=CC=C(F)C=C2)N1CCC(O)CC(O)CC(=O)O
- ATP (MNXM3; chebi:30616), C10H12N5O13P3, charge -4, SMILES NC1=NC=NC2=C1N=CN2[C@@H]1O[C@H](COP(=O)([O-])OP(=O)([O-])OP(=O)([O-])[O-])[C@@H](O)[C@H]1O

The same reaction in each source database:
- BiGG: AMP C10H12N5O7P + Diphosphate + 4-hydroxy-atorvastatin-lactone / para-hydroxy-atorvastatin lactone = ATP C10H12N5O13P3 + 4-hydroxy-atorvastatin-acid / para-hydroxy-atorvastatin acid
- VMH: ATP + 4-hydroxy-atorvastatin-acid / para-hydroxy-atorvastatin acid => AMP + Diphosphate + 4-hydroxy-atorvastatin-lactone / para-hydroxy-atorvastatin lactone

Names: Conversion of 4-hydroxy-atorvastatin-lactone to its acid form in hepatocytes

Source identifiers: BiGG 4HATVLAChc, VMH 4HATVLAChc
MetaNetX MNXR154013
